# References for The Metal-Organic Framwork NanoPore (MOF-NP) Family (TC 1.D.196)

Laucirica, G., J.A. Allegretto, M.F. Wagner, M.E. Toimil-Molares, C. Trautmann, M. Rafti, W. Marmisollé, and O. Azzaroni. (2022). Switchable ion current saturation regimes enabled via heterostructured nanofluidic devices based on metal-organic frameworks. Adv Mater e2207339. [Epub: Ahead of Print]